APAF1: pathway-derived functional interactions
Reactome functional interaction network. Organism: Homo sapiens.

- APAF1 acts on [activation, catalysis] CASP3, CASP7.
- APAF1 acts on [activation, inhibition, same complex, shared input] XIAP.
- APAF1 acts on [activation, inhibition] BIRC2, BIRC3.
- APAF1 acts on [activation] CASP6.
- APAF1 acts on [catalysis, same complex, shared input] CASP9.
- APAF1 is acted on by [activation, same complex, shared input] CYCS.
- APAF1 is acted on by [activation, same complex] BCL2.
- APAF1 is acted on by [activation] BAK1, BAX.
- APAF1 is acted on by [catalysis, same reaction] MAPK3.
- APAF1 is acted on by [catalysis] MAPK1, TP53, TP63, TP73.
- APAF1 is functionally linked, without direction, to [activation, inhibition, same complex, shared input] DIABLO.
- APAF1 is functionally linked, without direction, to [predicted, same complex, same reaction] BCL2L1.
- APAF1 is functionally linked, without direction, to [same complex, shared input] CASPASE-9C, UACA.
- APAF1 is functionally linked, without direction, to [shared input] BIK.
- APAF1 is inhibited by (-) [inhibition, same complex, shared input] APIP, AVEN.
- APAF1 is inhibited by (-) [inhibition] CARD8.